Curated chemical-gene interactions, Comparative Toxicogenomics Database
Organism: Mus musculus

The compound results in increased expression of protein:
- Adipoq, Ins1 (PMID 18930730)

The compound results in increased degradation of protein:
- Nfkbia, Nfkbib (PMID 22732655)

The compound results in decreased expression of protein:
- Il6 (PMID 18930730)

The compound results in increased expression of mRNA:
- Pparg (PMID 18930730)

The compound results in decreased expression of mRNA:
- Tnf (PMID 18930730)

Interactions in context:
- [APP protein mutant form co-treated with PSEN1 protein mutant form] results in decreased abundance of the compound (PMID 39172838)
- PF-06840003 inhibits the reaction [[APP protein mutant form co-treated with PSEN1 protein mutant form] results in decreased abundance of the compound] (PMID 39172838)
- the compound inhibits the reaction [lead acetate results in decreased expression of CYP11A1 mRNA] (PMID 36088639)
- the compound inhibits the reaction [lead acetate results in decreased expression of HSD17B10 mRNA] (PMID 36088639)
- the compound inhibits the reaction [lead acetate results in decreased expression of HSD3B1 mRNA] (PMID 36088639)
- the compound affects the reaction [Sodium Glutamate affects the expression of IL6 mRNA] (PMID 18930730)
- the compound affects the reaction [Sodium Glutamate affects the expression of IL6 protein] (PMID 18930730)
- the compound inhibits the reaction [TNF protein results in increased expression of IL6 mRNA] (PMID 22732655)
- [1-Methyl-3-isobutylxanthine co-treated with butylbenzyl phthalate co-treated with INS protein] results in increased abundance of the compound analog (PMID 26820058)
- the compound affects the reaction [Sodium Glutamate affects the expression of LEP protein] (PMID 18930730)
- [the compound co-treated with TNF protein] results in increased degradation of NFKBIA protein (PMID 22732655)
- OTC gene mutant form affects the metabolism of the compound (PMID 3091026)
- Sodium Benzoate affects the reaction [OTC gene mutant form affects the metabolism of the compound] (PMID 3091026)
- the compound affects the reaction [Sodium Glutamate affects the expression of RETN protein] (PMID 18930730)
- the compound inhibits the reaction [lead acetate results in decreased expression of STAR mRNA] (PMID 36088639)
- the compound affects the reaction [Sodium Glutamate affects the expression of TNF mRNA] (PMID 18930730)
- the compound inhibits the reaction [TNF protein results in increased expression of TNF mRNA] (PMID 22732655, 22732655)

Effects on cell and tissue processes:
- [Dietary Fats affects amino acid biosynthetic process] which results in decreased abundance of the compound, in Serum (PMID 33070067)
- [endosulfan sulfate affects amino acid biosynthetic process] which results in decreased abundance of the compound, in Serum (PMID 33070067)
- [aristolochic acid I affects amino acid metabolic process] which results in increased abundance of the compound, in Serum (PMID 39098565)
- [Doxorubicin affects amino acid metabolic process] which results in increased abundance of the compound, in Heart (PMID 36100043)
- [[Glucose co-treated with imeglimin] affects amino acid metabolic process] which results in increased abundance of the compound, in Islets of Langerhans (PMID 40638403)
- Metformin inhibits the reaction [[[sodium arsenate results in increased abundance of Arsenic] which affects amino acid metabolic process] which results in decreased abundance of the compound], in Plasma (PMID 37759824)
- [Podophyllotoxin affects amino acid metabolic process] which results in decreased abundance of the compound, in Heart (PMID 39706312)
- Resveratrol inhibits the reaction [[[sodium arsenate results in increased abundance of Arsenic] which affects amino acid metabolic process] which results in decreased abundance of the compound], in Plasma (PMID 37759824)
- [[sodium arsenate results in increased abundance of Arsenic] which affects amino acid metabolic process] which results in decreased abundance of the compound, in Plasma (PMID 37759824)
- [[Vehicle Emissions results in increased abundance of Particulate Matter] which affects amino acid metabolic process] which results in increased abundance of the compound, in Myocytes, Cardiac, Cell Line (PMID 36246901)
- the compound inhibits the reaction [lead acetate results in increased ATP metabolic process], in Spermatozoa, Mitochondria (PMID 36088639)
- the compound inhibits the reaction [[lead acetate results in increased ATP metabolic process] which results in decreased abundance of Adenosine Triphosphate], in Spermatozoa, Mitochondria (PMID 36088639)
- the compound inhibits the reaction [lead acetate results in decreased cell redox homeostasis], in Testis (PMID 36088639)
- the compound inhibits the reaction [lead acetate results in decreased cell redox homeostasis], in Spermatozoa (PMID 36088639)
- the compound inhibits the reaction [[lead acetate results in decreased cell redox homeostasis] which results in decreased abundance of Antioxidants], in Testis (PMID 36088639)
- the compound inhibits the reaction [[lead acetate results in decreased cell redox homeostasis] which results in decreased abundance of Antioxidants], in Spermatozoa (PMID 36088639)
- the compound results in increased cellular response to glucose stimulus, in Blood (PMID 18930730)
- the compound results in decreased cytoplasmic sequestering of NF-kappaB, in 3T3-L1 Cells, Adipocytes (PMID 22732655)
- [the compound results in decreased cytoplasmic sequestering of NF-kappaB] which results in increased protein import into nucleus, in 3T3-L1 Cells, Adipocytes (PMID 22732655)
- [[the compound results in decreased cytoplasmic sequestering of NF-kappaB] which results in increased protein import into nucleus] which results in increased import of NFKB1 protein, in 3T3-L1 Cells, Adipocytes (PMID 22732655)
- [[the compound results in decreased cytoplasmic sequestering of NF-kappaB] which results in increased protein import into nucleus] which results in increased import of RELA protein, in 3T3-L1 Cells, Adipocytes (PMID 22732655)
- the compound inhibits the reaction [lead acetate results in increased glutathione metabolic process], in Testis (PMID 36088639)
- the compound inhibits the reaction [lead acetate results in increased glutathione metabolic process], in Spermatozoa (PMID 36088639)
- the compound inhibits the reaction [[lead acetate results in increased glutathione metabolic process] which results in decreased abundance of Glutathione], in Testis (PMID 36088639)
- the compound inhibits the reaction [[lead acetate results in increased glutathione metabolic process] which results in decreased abundance of Glutathione], in Spermatozoa (PMID 36088639)
- the compound inhibits the reaction [[lead acetate results in increased glutathione metabolic process] which results in increased abundance of Glutathione Disulfide], in Testis (PMID 36088639)
- the compound inhibits the reaction [[lead acetate results in increased glutathione metabolic process] which results in increased abundance of Glutathione Disulfide], in Spermatozoa (PMID 36088639)
- [Endosulfan affects glycine metabolic process] which results in increased abundance of the compound, in Testis (PMID 30502743)
- [endosulfan sulfate affects glycine metabolic process] which results in increased abundance of the compound, in Testis (PMID 30502743)
- [neodymium oxide affects glycine metabolic process] which results in increased abundance of the compound, in Hippocampus (PMID 33938091)
- bisphenol A promotes the reaction [the compound results in increased inhibitory chemical synaptic transmission], in Trigeminal Caudal Nucleus, Neurons (PMID 31997638)
- ginkgolide B inhibits the reaction [bisphenol A promotes the reaction [the compound results in increased inhibitory chemical synaptic transmission]], in Trigeminal Caudal Nucleus, Neurons (PMID 31997638)
- ginkgolide B inhibits the reaction [the compound results in increased inhibitory chemical synaptic transmission], in Trigeminal Caudal Nucleus, Neurons (PMID 31997638)
- the compound results in increased inhibitory chemical synaptic transmission, in Trigeminal Caudal Nucleus, Neurons (PMID 31997638)
- Picrotoxin inhibits the reaction [the compound results in increased inhibitory chemical synaptic transmission], in Trigeminal Caudal Nucleus, Neurons (PMID 31997638)
- the compound inhibits the reaction [lead acetate results in increased lipid oxidation], in Testis (PMID 36088639)
- the compound inhibits the reaction [lead acetate results in increased lipid oxidation], in Spermatozoa (PMID 36088639)
- the compound inhibits the reaction [[lead acetate results in increased lipid oxidation] which results in increased abundance of Thiobarbituric Acid Reactive Substances], in Testis (PMID 36088639)
- the compound inhibits the reaction [[lead acetate results in increased lipid oxidation] which results in increased abundance of Thiobarbituric Acid Reactive Substances], in Spermatozoa (PMID 36088639)
- [Nicotine results in increased modulation by symbiont of host neurotransmitter secretion] which affects the abundance of the compound, in Feces (PMID 29035044)
- the compound inhibits the reaction [lead acetate results in increased negative regulation of flagellated sperm motility], in Epididymis, Spermatozoa (PMID 36088639)
- the compound inhibits the reaction [lead acetate results in increased negative regulation of mitochondrial membrane potential], in Spermatozoa, Mitochondria (PMID 36088639)
- the compound inhibits the reaction [lead acetate results in increased negative regulation of multicellular organism growth], in Body Regions (PMID 36088639)
- the compound inhibits the reaction [lead acetate results in increased negative regulation of organ growth], in Epididymis (PMID 36088639)
- the compound inhibits the reaction [lead acetate results in increased negative regulation of organ growth], in Vas Deferens (PMID 36088639)
- the compound inhibits the reaction [lead acetate results in increased negative regulation of oxidoreductase activity], in Spermatozoa, Mitochondria (PMID 36088639)
- the compound inhibits the reaction [lead acetate results in increased negative regulation of testosterone biosynthetic process], in Testis (PMID 36088639)
- the compound inhibits the reaction [lead acetate results in increased negative regulation of testosterone secretion], in Serum (PMID 36088639)
- [neodymium oxide affects neurotransmitter metabolic process] which results in increased abundance of the compound, in Hippocampus (PMID 33938091)
- the compound inhibits the reaction [TNF protein results in increased positive regulation of NF-kappaB transcription factor activity], in 3T3-L1 Cells, Adipocytes (PMID 22732655)
- the compound results in increased positive regulation of NF-kappaB transcription factor activity, in 3T3-L1 Cells, Adipocytes (PMID 22732655)
- the compound inhibits the reaction [lead acetate results in increased positive regulation of reactive oxygen species biosynthetic process], in Testis (PMID 36088639)
- the compound inhibits the reaction [lead acetate results in increased positive regulation of reactive oxygen species biosynthetic process], in Spermatozoa (PMID 36088639)
- the compound affects protein oxidation, in 3T3-L1 Cells, Adipocytes (PMID 22732655)
- the compound affects the reaction [TNF protein results in increased protein oxidation], in 3T3-L1 Cells, Adipocytes (PMID 22732655)
- the compound inhibits the reaction [lead acetate results in increased protein oxidation], in Testis (PMID 36088639)
- the compound inhibits the reaction [lead acetate results in increased protein oxidation], in Spermatozoa (PMID 36088639)
- [[bisphenol A co-treated with sodium arsenite] affects regulation of primary metabolic process] which results in increased abundance of the compound, in Serum (PMID 30208560)
- [sodium arsenite affects regulation of primary metabolic process] which results in increased abundance of the compound, in Serum (PMID 30208560)
- the compound inhibits the reaction [lead acetate results in decreased spermatid development], in Testis (PMID 36088639)

Compound: Glycine (MeSH D005998)
